glycerophosphatidylcholine (cpd16806) in ModelSEED biochemistry

Formed in:
- glycerophosphatidylcholine [outside] <=> glycerophosphatidylcholine [inside] (rxn12979)
- 1,2-Diacyl-sn-glycerol + Lecithin <=> CoA + glycerophosphatidylcholine (rxn13025)
- Lecithin <=> glycerophosphatidylcholine + acyl-acid (rxn13040)
- lysophosphatidylcholine <=> glycerophosphatidylcholine + acyl-acid (rxn13047)
- 2 Lecithin <=> glycerophosphatidylcholine + lysophosphatidylcholine + acyl-acid (rxn13086)